MNXR189383: pyridoxine:(acceptor) 5-oxidoreductase

Reaction: AH2 + isopyridoxal = A + pyridoxine
Not balanced or not checked.
EC numbers: 1.1.99.9 (pyridoxine 5-dehydrogenase)

The same reaction in each source database:
- ModelSEED rxn07187 (pyridoxine:(acceptor) 5-oxidoreductase; R07154): Pyridoxol + A = Isopyridoxal + AH2
